Curated chemical-gene interactions, Comparative Toxicogenomics Database
Organism: Cavia porcellus

The compound results in decreased activity of protein:
- PPARA (PMID 18703563)

Interactions in context:
- the compound promotes the reaction [Ethanol results in decreased activity of PPARA protein] (PMID 18703563)

Compound: lipopolysaccharide, Escherichia coli O111 B4 (MeSH C440499)
